JWS Online model vaneunen2


Testing biochemistry revisited: how in vivo metabolism can be understood from in vitro enzyme kinetics.

  • Karen van Eunen
  • José A L Kiewiet
  • Hans V Westerhoff
  • Barbara M Bakker
PLoS Comput. Biol. 2012; 8 (4):
Abstract
A decade ago, a team of biochemists including two of us, modeled yeast glycolysis and showed that one of the most studied biochemical pathways could not be quite understood in terms of the kinetic properties of the constituent enzymes as measured in cell extract. Moreover, when the same model was later applied to different experimental steady-state conditions, it often exhibited unrestrained metabolite accumulation.Here we resolve this issue by showing that the results of such ab initio modeling are improved substantially by (i) including appropriate allosteric regulation and (ii) measuring the enzyme kinetic parameters under conditions that resemble the intracellular environment. The following modifications proved crucial: (i) implementation of allosteric regulation of hexokinase and pyruvate kinase, (ii) implementation of V(max) values measured under conditions that resembled the yeast cytosol, and (iii) redetermination of the kinetic parameters of glyceraldehyde-3-phosphate dehydrogenase under physiological conditions.Model predictions and experiments were compared under five different conditions of yeast growth and starvation. When either the original model was used (which lacked important allosteric regulation), or the enzyme parameters were measured under conditions that were, as usual, optimal for high enzyme activity, fructose 1,6-bisphosphate and some other glycolytic intermediates tended to accumulate to unrealistically high concentrations. Combining all adjustments yielded an accurate correspondence between model and experiments for all five steady-state and dynamic conditions. This enhances our understanding of in vivo metabolism in terms of in vitro biochemistry.

Compartments (id, dimensions, size)
default_compartment 3.0 1.0
Species (id, initial quantity, compartment)
ACALD 0.04
BPG 0.00001
F16P 14.63
F6P 0.8
G6P 4.22
GLCi 0.1
NADH 0.29
P2G 0.13
P3G 0.96
PEP 0.12
PYR 3.48
TRIO 1.0

Reactions (id, equation, then rate law)
v_1 ∅ = GLCi

(VMAXGLT*(GLCo/KMGLTGLCo - GLCi/(KMGLTGLCo*KEQGLT)))/(1 + GLCo/KMGLTGLCo + GLCi/KMGLTGLCi + 0.91*(GLCo*GLCi)/(KMGLTGLCo*KMGLTGLCi))
v_10 BPG = P3G

(VMAXPGK*((KEQPGK*BPG*ADP)/(KMPGKP3G*KMPGKATP) - (P3G*ATP)/(KMPGKP3G*KMPGKATP)))/((1 +BPG/KMPGKBPG + P3G/KMPGKP3G)*(1 + ATP/KMPGKATP + ADP/KMPGKADP))
v_11 P3G = P2G

(VMAXPGM*(P3G/KMPGMP3G - P2G/(KMPGMP3G*KEQPGM)))/(1 + P3G/KMPGMP3G + P2G/KMPGMP2G)
v_12 P2G = PEP

(VMAXENO*(P2G/KMENOP2G - PEP/(KMENOP2G*KEQENO)))/(1 + P2G/KMENOP2G + PEP/KMENOPEP)
v_13 v_13 PEP = PYR

(VMAXPYK*PEP/KMPYKPEP*(1 + PEP/KMPYKPEP)^(n10 - 1))/(L10*((ATP/KMPYKATP + 1)/(F16P/KMPYKF16P +1))^n10 + (1 + PEP/KMPYKPEP)^n10)*ADP/(ADP + KMPYKADP)
v_14 PYR = ACALD

(VMAXPDC*PYR^NHPDC)/(KMPDCPYR^NHPDC*(1 + PYR^NHPDC/KMPDCPYR^NHPDC))
v_15 {2.0}PYR = {3.0}NADH

KSUC
v_16 ACALD + NADH = ∅

-(VMAXADH*(((NADt - NADH)*ETOH)/(KIADHNAD*KMADHETOH) - (NADH*ACALD)/(KIADHNAD*KMADHETOH*KEQADH)))/((1 + (NADt - NADH)/KIADHNAD + (KMADHNAD*ETOH)/(KIADHNAD*KMADHETOH) + (KMADHNADH*ACALD)/(KIADHNADH*KMADHACALD) + NADH/KIADHNADH + ((NADt - NADH)* ETOH)/(KIADHNAD*KMADHETOH) + (KMADHNADH *(NADt - NADH)*ACALD)/(KIADHNAD*KIADHNADH*KMADHACALD) + (KMADHNAD*ETOH*NADH)/(KIADHNAD*KMADHETOH*KIADHNADH) + (NADH*ACALD)/(KIADHNADH*KMADHACALD) + ((NADt - NADH)* ETOH*ACALD)/(KIADHNAD*KMADHETOH*KIADHACALD) + (ETOH*NADH*ACALD)/(KIADHETOH*KIADHNADH*KMADHACALD)))
v_17 ACALD = NADH

KACE*ACALD
v_2 GLCi = G6P

(VMAXHK*(GLCi/KMHKGLCi*ATP/KMHKATP - (G6P*ADP)/(KMHKGLCi*KMHKATP*KEQHK) ))/((1 + GLCi/KMHKGLCi + G6P/KMHKG6P + T6P/KIHKT6P)*(1 + ATP/KMHKATP + ADP/KMHKADP))
v_3 ∅ = {2.0}GLCi

KTRE1
v_4 G6P = F6P

(VMAXPGI*(G6P/KMPGIG6P - F6P/(KMPGIG6P*KEQPGI)))/(1 + G6P/KMPGIG6P + F6P/KMPGIF6P)
v_5 {2.0}G6P = ∅

KTRE2
v_6 F6P = F16P

(VMAXPFK*gR*F6P*ATP*(1 + F6P/KMPFKF6P*ATP/KMPFKATP + (gR*F6P*ATP)/(KMPFKF6P*KMPFKATP)))/(KMPFKF6P*KMPFKATP*((1 + F6P/KMPFKF6P*ATP/KMPFKATP + (gR*F6P*ATP)/(KMPFKF6P*KMPFKATP))^2 + ((L0*(1 + (CiPFKATP*ATP)/KiPFKATP)^2*(1 + (CPFKAMP*AMP)/KPFKAMP)^2*(1 + (CPFKF26BP*F26BP)/KPFKF26BP + (CPFKF16BP*F16P)/KPFKF16BP)^2)/((1 + ATP/KiPFKATP)^2*(1 + AMP/KPFKAMP)^2*(1 + F26BP/KPFKF26BP + F16P/KPFKF16BP)^2))*(1 + (CPFKATP*ATP)/KMPFKATP)^2))
v_7 F16P = {2.0}TRIO

(VMAXALD*(F16P/KMALDF16P - (KEQTPI/(1 + KEQTPI)*TRIO*1/(1 + KEQTPI)*TRIO)/(KMALDF16P*KEQALD)))/(1 + F16P/KMALDF16P + (KEQTPI/(1 + KEQTPI)*TRIO)/KMALDGAP + (1/(1 + KEQTPI)*TRIO)/KMALDDHAP + (KEQTPI/(1 + KEQTPI)*TRIO*1/(1 + KEQTPI)*TRIO)/(KMALDGAP*KMALDDHAP) + (F16P*KEQTPI/(1 + KEQTPI)*TRIO)/( KMALDGAPi*KMALDF16P))
v_8 NADH + TRIO = ∅

KGLY
v_9 TRIO = BPG + NADH

(CGAPDH*((VMAXGAPDHf*KEQTPI/(1 + KEQTPI)*TRIO*(NADt - NADH))/(KMGAPDHGAP*KMGAPDHNAD) -(VMAXGAPDHr*BPG*NADH)/(KMGAPDHBPG*KMGAPDHNADH)))/((1 + (KEQTPI/(1 + KEQTPI)*TRIO)/KMGAPDHGAP + BPG/KMGAPDHBPG)*(1 + (NADt - NADH)/KMGAPDHNAD +NADH/KMGAPDHNADH))

Global parameters

Id Value
ACE 10.0
ADP 0.81
AMP 0.25
ATP 3.92
CGAPDH 1.0
CO2 1.0
CPFKAMP 0.0845
CPFKATP 3.0
CPFKF16BP 0.397
CPFKF26BP 0.0174
CiPFKATP 100.0
ETOH 25.0
EXTERNAL 1.0
F26BP 0.009
GLCo 50.0
GLY 10.0
KACE 0.5
KEQADH 0.000069
KEQALD 0.069
KEQENO 6.7
KEQGLT 1.0
KEQHK 3800.0
KEQPGI 0.314
KEQPGK 3200.0
KEQPGM 0.19
KEQTPI 0.045
KGLY 24.9
KIADHACALD 1.1
KIADHETOH 90.0
KIADHNAD 0.92
KIADHNADH 0.031
KIHKT6P 0.04
KMADHACALD 1.11
KMADHETOH 17.0
KMADHNAD 0.17
KMADHNADH 0.11
KMALDDHAP 2.4
KMALDF16P 0.3
KMALDGAP 2.0
KMALDGAPi 10.0
KMENOP2G 0.04
KMENOPEP 0.5
KMGAPDHBPG 0.51
KMGAPDHGAP 0.39
KMGAPDHNAD 2.85
KMGAPDHNADH 0.007
KMGLTGLCi 11.0
KMGLTGLCo 11.0
KMHKADP 0.23
KMHKATP 0.15
KMHKG6P 30.0
KMHKGLCi 0.08
KMPDCPYR 6.36
KMPFKATP 0.71
KMPFKF6P 0.1
KMPGIF6P 0.3
KMPGIG6P 1.4
KMPGKADP 0.2
KMPGKATP 0.3
KMPGKBPG 0.003
KMPGKP3G 0.53
KMPGMP2G 0.08
KMPGMP3G 1.2
KMPYKADP 0.3
KMPYKATP 9.3
KMPYKF16P 0.2
KMPYKPEP 0.19
KPFKAMP 0.0995
KPFKF16BP 0.111
KPFKF26BP 0.000682
KSUC 0.0
KTRE1 2.2
KTRE2 0.0
KiPFKATP 0.65
L0 0.66
L10 60000.0
NADt 1.59
NHPDC 1.9
T6P 0.36
TREH 2.0
VMAXADH 744.0
VMAXALD 153.0
VMAXENO 285.0
VMAXGAPDHf 1514.0
VMAXGAPDHr 877.0
VMAXGLT 121.0
VMAXHK 223.0
VMAXPDC 297.0
VMAXPFK 165.0
VMAXPGI 852.0
VMAXPGK 3030.0
VMAXPGM 748.0
VMAXPYK 636.0
gR 5.12
n10 4.0

Local parameters

Id Value Reaction

Assignment rules

Rate rules

Algebraic rules

Trigger Assignments